Curated chemical-gene interactions, Comparative Toxicogenomics Database
Organism: Mus musculus

Interactions in context:
- ACHE results in decreased susceptibility to the compound (PMID 21783513)

Compound: Tetraisopropylpyrophosphamide (MeSH D013770)
